Organism: Arabidopsis thaliana
Source: AraCyc PMN 17

Reactions in order:
1. a very-long-chain 2,3,4-saturated fatty acyl CoA + malonyl-CoA => a very-long-chain oxoacyl-CoA + CO2 + coenzyme A (EC 2.3.1.199)
   enzyme: very-long-chain 3-oxoacyl-CoA synthase, encoded by AT2G28630, AT1G07720, AT1G71160, AT3G10280, AT4G13840, AT3G06470, AT2G26250, AT1G19440, AT1G75000, AT5G49070, AT3G06460, AT4G34250, AT2G46720, AT2G26640, AT3G52160, AT3G23840, AT2G15090, AT5G02890, AT4G36830, AT5G04530, AT2G16280
   enzyme: 3-ketoacyl-CoA synthase, encoded by AT4G34510, AT5G43760, AT1G25450
   enzyme: 3-ketoacyl-CoA synthase, encoded by KCS1 (AT1G01120); evidence: PMID 10074711, 9263455, 9211877, 16765910. Note: The seeds of Arabidopsis thaliana contain approximately 28% (w/w of total fatty acids) of very-long-chain fatty acids (VLCFAs), and the most common of those is eicosenoate (20:1). VLCFAs are synthesized as acyl-CoAs by the endoplasmic reticulum-localized elongase multiprotein complex [PMID 9263455]. The so-called "condensing enzymes" are components of the elongase complex that catalyze the first reaction of the elongase cycle in which the two carbons that originate from malonyl-CoA are condensed to the growing acyl-CoA moiety [PMID 9211877]. Studies have shown that in yeast two different condensing enzymes participate in the elongase complex, each with different specificity for the length of the acyl moiety. In Arabidopsis thaliana there appear to be even more enzymes that fulfil this role. 20 putative genes encoding for such enzymes have been identified [PMID 16765910]. The KCS1 gene from Arabidopsis thaliana was expressed in yeast and its function as a fatty acid elongase condensing enzyme confirmed. In elongation assays performed in yeast microsomes KCS1 showed greatest activity toward C18:0-CoA and had some activity with 20:0, 22:0, and 24:0 substrates. The analysis of a KCS1 mutant demonstrated large decreases in C26 to C30 wax alcohols and aldehydes, showing involvement of the KCS1 gene in very long chain fatty acid and wax biosynthesis in vegetative tissues [PMID 10074711]. When the KCS1 gene was cloned with a His6 tag and purified, it was found that the purified enzyme was most active with 16:0, 16:1, 18:0, and 20:0, but had very little activity with 18:1 and acyl chains longer than C20. Taken together with the earlier findings, KCS1 likely catalyzes early elongation steps in wax biosynthesis [PMID 16765910].
   enzyme: 3-ketoacyl-CoA synthase, encoded by CER6 (AT1G68530); evidence: PMID 11041893, 10330468, 9263455, 9211877, 16765910, 22284369, 12177469. Note: The seeds of Arabidopsis thaliana contain approximately 28% (w/w of total fatty acids) of very-long-chain fatty acids (VLCFAs), and the most common of those is eicosenoate (20:1). VLCFAs are synthesized as acyl-CoAs by the endoplasmic reticulum-localized elongase multiprotein complex [PMID 9263455]. The so-called "condensing enzymes" are components of the elongase complex that catalyze the first reaction of the elongase cycle in which the two carbons that originate from malonyl-CoA are condensed to the growing acyl-CoA moiety [PMID 9211877]. Studies have shown that in yeast two different condensing enzymes participate in the elongase complex, each with different specificity for the length of the acyl moiety. In Arabidopsis thaliana there appear to be even more enzymes that fulfil this role. 20 putative genes encoding for such enzymes have been identified [PMID 16765910]. The CER6 gene from Arabidopsis thaliana appears to be involved in the production of C26 and longer VLCFAs for epicuticular waxes. Suppression of the gene in transgenic Arabidopsis plants nearly abolished stem wax accumulation, and resulted in conditional male sterility (the loss of pollen coat lipids can disrupt interactions with the stigma, inhibiting pollen hydration and causing sterility). In addition, the predominant VLCFA wax components found in the mutants were only 24 carbon long, while those found in natural waxes are up to 34 carbons in length, suggesting that CER6 is required for elongation of C24 VLCFAs [PMID 10330468]. Thus, CER6 is believed to be the major condensing enzyme for stem wax and pollen coat lipid biosynthesis. The initial observations were confirmed by expression of the Arabidopsis CER6 gene in S. cerevisiae mutants lacking the indigenous long-chain 3-ketoacyl-CoA synthases. VLCFAs analysis of the complemented mutants detected only C24, C26 and C28 acids [PMID 22284369]. The CER6 gene has been cloned and sequenced, and used for complementation of the original Arabidopsis mutants [PMID 11041893]. CER6 is highly transcribed throughout development, exclusively in the epidermal cells. Light is essential for CER6 transcription, and osmotic stress and the presence of abscisic acid enhance CER6 transcript accumulation [PMID 12177469].
   enzyme: 3-ketoacyl-CoA synthase, encoded by FAE1 (AT4G34520); evidence: PMID 11341960, 7734965, 9263455, 9211877, 16765910, 16449229, 12135493. Note: The seeds of Arabidopsis thaliana contain approximately 28% (w/w of total fatty acids) of very-long-chain fatty acids (VLCFAs), and the most common of those is eicosenoate (20:1). VLCFAs are synthesized as acyl-CoAs by the endoplasmic reticulum-localized elongase multiprotein complex [PMID 9263455]. The so-called "condensing enzymes" are components of the elongase complex that catalyze the first reaction of the elongase cycle in which the two carbons that originate from malonyl-CoA are condensed to the growing acyl-CoA moiety [PMID 9211877]. Studies have shown that in yeast two different condensing enzymes participate in the elongase complex, each with different specificity for the length of the acyl moiety. In Arabidopsis thaliana there appear to be even more enzymes that fulfil this role. 20 putative genes encoding for such enzymes have been identified [PMID 16765910]. The FAE1 gene from Arabidopsis thaliana encodes a seed-specific elongase condensing enzyme that acts in conjunction with the 3-keto and trans-2,3-enoyl reductases of the elongase system [PMID 16449229]. The enzyme was expressed in Saccharomyces cerevisiae as a His6-N-terminal fusion protein, solubilized, and purified to near homogeneity [PMID 12135493]. The enzyme is active on both saturated and mono-unsaturated acyl-CoAs of 16 and 18 carbons, but its preferred substrate is oleoyl-CoA (C18:1), resulting in the production of CPD-14291 (C20:1) at the end of the cycle ((13Z)-docosenoyl-CoA (C22:1) is a minor product) [PMID 9263455, 12135493, 16765910]. Even though FAE1 is not homologous to the G-15115 and G-15116 enzymes from yeast [PMID 7734965], expression of the Arabidopsis gene in yeat rescues the lethality of an G-15115/G-15116 yeast double mutant [PMID 16449229]. Introduction of FAE1 alone into tissues of Arabidopsis and tobacco where significant quantities of VLCFAs are not found naturally was sufficient for the production and accumulation of VLCFAs [PMID 9263455].
   enzyme: 3-ketoacyl-CoA synthase, encoded by AT1G04220; evidence: PMID 18786002. Note: Within the very long chain fatty acid elongase gene family, DAISY (At1G04220) is involved in root suberin biosynthesis by supplying chain elongated fatty acids as precursors of aliphatic suberin monomers. Suberin monomers, fatty acids and derivatives with a chain length longer than C20 were significantly reduced in DAISY knockout mutant plants. The mutants had significantly reduced root growth. DAISY is expressed in the root stele, senescing sepals, siliques abscission zones and chalazamicropyle region of seeds. The gene expression is induced by salt, drought and wound stress.
2. a very-long-chain oxoacyl-CoA + NADPH + H+ => a very-long-chain (3R)-3-hydroxyacyl-CoA + NADP+ (EC 1.1.1.330)
   enzyme: very-long-chain 3-oxoacyl-CoA reductase, encoded by AT4G24050, AT1G24470, AT1G64590, AT5G50130, AT2G37540, AT4G11410, AT5G02540, AT4G23420, AT4G23430
   enzyme: very-long-chain 3-oxoacyl-CoA reductase, encoded by KCR1 (AT1G67730); evidence: PMID 19439572. Note: Very-long-chain fatty acids (VLCFAs) are synthesized as acyl-CoAs by the endoplasmic reticulum-localized elongase multiprotein complex. The KCR1 gene from Arabidopsis thaliana col is a homolog of the IFA38 gene from the yeast Saccharomyces cerevisiae and encodes one of the elongase proteins - very-long-chain 3-oxoacyl-CoA reductase [PMID 19439572]. Complementation of the yeast IFA38 mutant by the Arabidopsis gene restored heterologous elongase activity similar to the native yeast gene [PMID 19439572]. Complete loss of KCR1 function results in embryo lethality. Suppressed KCR activity, obtained by RNA interference, results in a reduction of cuticular wax load and affects VLCFA composition of sphingolipids, seed triacylglycerols, and root glycerolipids [PMID 19439572].
3. a very-long-chain (3R)-3-hydroxyacyl-CoA => a very-long-chain trans-2,3-dehydroacyl-CoA + H2O (EC 4.2.1.134)
   enzyme: 3-ketoacyl-CoA synthase 1, encoded by KCS1 (AT1G01120); evidence: PMID 10074711, 9263455, 9211877, 16765910. Note: The seeds of Arabidopsis thaliana contain approximately 28% (w/w of total fatty acids) of very-long-chain fatty acids (VLCFAs), and the most common of those is eicosenoate (20:1). VLCFAs are synthesized as acyl-CoAs by the endoplasmic reticulum-localized elongase multiprotein complex [PMID 9263455]. The so-called "condensing enzymes" are components of the elongase complex that catalyze the first reaction of the elongase cycle in which the two carbons that originate from malonyl-CoA are condensed to the growing acyl-CoA moiety [PMID 9211877]. Studies have shown that in yeast two different condensing enzymes participate in the elongase complex, each with different specificity for the length of the acyl moiety. In Arabidopsis thaliana there appear to be even more enzymes that fulfil this role. 20 putative genes encoding for such enzymes have been identified [PMID 16765910]. The KCS1 gene from Arabidopsis thaliana was expressed in yeast and its function as a fatty acid elongase condensing enzyme confirmed. In elongation assays performed in yeast microsomes KCS1 showed greatest activity toward C18:0-CoA and had some activity with 20:0, 22:0, and 24:0 substrates. The analysis of a KCS1 mutant demonstrated large decreases in C26 to C30 wax alcohols and aldehydes, showing involvement of the KCS1 gene in very long chain fatty acid and wax biosynthesis in vegetative tissues [PMID 10074711]. When the KCS1 gene was cloned with a His6 tag and purified, it was found that the purified enzyme was most active with 16:0, 16:1, 18:0, and 20:0, but had very little activity with 18:1 and acyl chains longer than C20. Taken together with the earlier findings, KCS1 likely catalyzes early elongation steps in wax biosynthesis [PMID 16765910].
   enzyme: 3-ketoacyl-CoA synthase 20, encoded by AT5G43760
   enzyme: 3-ketoacyl-CoA synthase 6, encoded by CER6 (AT1G68530); evidence: PMID 11041893, 10330468, 9263455, 9211877, 16765910, 22284369, 12177469. Note: The seeds of Arabidopsis thaliana contain approximately 28% (w/w of total fatty acids) of very-long-chain fatty acids (VLCFAs), and the most common of those is eicosenoate (20:1). VLCFAs are synthesized as acyl-CoAs by the endoplasmic reticulum-localized elongase multiprotein complex [PMID 9263455]. The so-called "condensing enzymes" are components of the elongase complex that catalyze the first reaction of the elongase cycle in which the two carbons that originate from malonyl-CoA are condensed to the growing acyl-CoA moiety [PMID 9211877]. Studies have shown that in yeast two different condensing enzymes participate in the elongase complex, each with different specificity for the length of the acyl moiety. In Arabidopsis thaliana there appear to be even more enzymes that fulfil this role. 20 putative genes encoding for such enzymes have been identified [PMID 16765910]. The CER6 gene from Arabidopsis thaliana appears to be involved in the production of C26 and longer VLCFAs for epicuticular waxes. Suppression of the gene in transgenic Arabidopsis plants nearly abolished stem wax accumulation, and resulted in conditional male sterility (the loss of pollen coat lipids can disrupt interactions with the stigma, inhibiting pollen hydration and causing sterility). In addition, the predominant VLCFA wax components found in the mutants were only 24 carbon long, while those found in natural waxes are up to 34 carbons in length, suggesting that CER6 is required for elongation of C24 VLCFAs [PMID 10330468]. Thus, CER6 is believed to be the major condensing enzyme for stem wax and pollen coat lipid biosynthesis. The initial observations were confirmed by expression of the Arabidopsis CER6 gene in S. cerevisiae mutants lacking the indigenous long-chain 3-ketoacyl-CoA synthases. VLCFAs analysis of the complemented mutants detected only C24, C26 and C28 acids [PMID 22284369]. The CER6 gene has been cloned and sequenced, and used for complementation of the original Arabidopsis mutants [PMID 11041893]. CER6 is highly transcribed throughout development, exclusively in the epidermal cells. Light is essential for CER6 transcription, and osmotic stress and the presence of abscisic acid enhance CER6 transcript accumulation [PMID 12177469].
   enzyme: very-long-chain 3-hydroxyacyl-CoA dehydratase, encoded by PAS2 (AT5G10480); located in endoplasmic reticulum membrane; evidence: PMID 20145257, 18799749. Note: Very-long-chain fatty acids (VLCFAs) are synthesized as acyl-CoAs by the endoplasmic reticulum-localized elongase multiprotein complex. The PAS2 gene from Arabidopsis thaliana col is a homolog of the PHS1 gene from the yeast Saccharomyces cerevisiae and encodes one of the elongase proteins - very-long-chain 3-hydroxyacyl-CoA dehydratase. Very-long-chain fatty acids are involved in developmental patterning in Arabidopsis [PMID 20145257]. Complete loss of PAS2 is embryo lethal. However, PAS2 mutants that have leaky alleles (that still produce a small amount of wild-type protein) accumulate 3-hydroxy-acyl-CoA intermediates and suffer from developmental defects [PMID 18799749]. The mutants were characterized by a general reduction of VLCFA pools in seed storage triacylglycerols, cuticular waxes, and complex sphingolipids. Expression of yeast PHS1 in the mutant complemented the developmental defects and prevented the accumulation of long chain bases [PMID 18799749]. Conversely, expression of the PAS2 protein in PHS1 yeast mutant eliminated the cytokinesis defects and sphingolipid long chain base overaccumulation that are typical to that mutant [PMID 18799749]. PAS2 is associated in the endoplasmic reticulum with the enoyl-CoA reductase CER10, the fourth enzyme of the elongase complex.
   enzyme: 3-ketoacyl-CoA synthase 5, encoded by AT1G25450
   enzyme: very-long-chain (3R)-3-hydroxyacyl-CoA dehydratase, encoded by AT5G59770
   enzyme: 3-ketoacyl-CoA synthase 2, encoded by AT1G04220; evidence: PMID 18786002. Note: Within the very long chain fatty acid elongase gene family, DAISY (At1G04220) is involved in root suberin biosynthesis by supplying chain elongated fatty acids as precursors of aliphatic suberin monomers. Suberin monomers, fatty acids and derivatives with a chain length longer than C20 were significantly reduced in DAISY knockout mutant plants. The mutants had significantly reduced root growth. DAISY is expressed in the root stele, senescing sepals, siliques abscission zones and chalazamicropyle region of seeds. The gene expression is induced by salt, drought and wound stress.
4. a very-long-chain trans-2,3-dehydroacyl-CoA + NADPH + H+ => a very-long-chain 2,3,4-saturated fatty acyl CoA + NADP+ (EC 1.3.1.93)
   enzyme: enoyl-CoA reductase, encoded by CER10 (AT3G55360); evidence: PMID 15829606, 14673020. Note: Very-long-chain fatty acids (VLCFAs) are synthesized as acyl-CoAs by the endoplasmic reticulum-localized elongase multiprotein complex. The CER10 gene from Arabidopsis thaliana is a homolog of the G-15113 gene from the yeast Saccharomyces cerevisiae and encodes one of the elongase proteins - very-long-chain enoyl-CoA reductase. Heterologous expression of the Arabidopsis gene in yeast resulted in complementation of the temperature-sensitive phenotype of the yeast G-15113 mutant [PMID 14673020]. The Arabidopsis protein was even shown to interact physically with the Elo2p and Elo3p components of the yeast elongase complex [PMID 14673020]. Analysis of CER10 mutants indicated that the enzyme is required for VLCFAs biosynthesis in the plant. Absence of the enzyme activity resulted in a reduction in the synthesis of all the VLCFA containing lipids, including cuticular waxes, seed triacylglycerols, and sphingolipids [PMID 15829606]. Disruptions in the CER10 gene have profound effects on shoot growth and morphogenesis, largely as a result of the defect in sphingolipids synthesis [PMID 15829606].

Genes (45): KCS12, KCS3, KCS7, KCS14, KCS17, KCS1, AT4G13840, AT3G06470, KCS10, KCS20, KCS4, AT1G75000, KCS21, AT3G06460, KCS16, KCS13, KCS11, KCS15, KCS6, AT3G23840, KCS8, AT5G02890, HOS3-1, KCS19, KCS18, KCS9, KCS5, KCS2, AT4G24050, KCR2, AT1G64590, AT5G50130, AT2G37540, AT4G11410, KCR1, AT5G02540, AT4G23420, Tic32-IVa, PAS2, AT5G59770, CER10, AT3G45770, SCP2, AT5G60335, ECH2

The pathway described above is: very long chain fatty acid biosynthesis I

Identifier: PWY-5080
Pathway class: Fatty Acid Biosynthesis
Linked pathways: a long-chain acyl-CoA -> stearate biosynthesis II (bacteria and plants)
References: PMID 11041893, 8190743, 15277688, 16564093, 10907783, 11341960, 15829606

Summary:
Supporting evidence for this pathway in Arabidopsis thaliana col: This pathway is on the list of Common Viridiplantae Pathways (CVP) generated for the COMET project, which includes pathways that are thought to be present in all or most Viridiplantae species including algae. All UPP pathways are automatically imported into databases regardless of Pathologic predictions. Summary from MetaCyc: A significant amount of the fatty acids synthesized in animals by the cytosolic enzyme complex fatty acid synthase (FAS) or taken up by the diet are further elongated into very long chain fatty acids (VLCFAs), which are at least 22 carbons in length. VLCFAs are also important in plants, where they are the main constituents of hydrophobic polymers (such as cuticular waxes, seed oils and membrane sphingolipids) that prevent dessication at the leaf surface and provide stability to pollen grains [PMID 15277688]. VLCFAs are synthesized in the endoplasmic reticulum by sequential addition of C2 moieties from malonyl-CoA to preformed C18 acyl groups derived from the de novo fatty acid biosynthesis pathway. Each elongation cycle is composed of 4 reactions, similar to de novo fatty acid biosynthesis. The cycle includes the condensation of a long-chain acyl-CoA and malonyl-CoA to form a 3-oxoacyl-CoA, reduction to a 3-hydroxyacyl-CoA, dehydration to a trans-2-enoyl-CoA, and a final reduction to yield a chain-elongated fatty acyl-CoA [PMID 16564093]. Unlike in de novo fatty acid biosynthesis, malonyl-CoA rather than a malonyl-[acp] is used in the condensing reaction. The elongation cycle is catalyzed by a membrane-bound enzyme complex, the elongase [PMID 10907783], which is composed of four enzymes, very-long-chain 3-keto-acyl synthase or condensing enzyme [PMID 11341960], 3-ketoacyl-CoA reductase, very-long-chain 3-hydroxyacyl-CoA dehydratase and very-long-chain enoyl-CoA reductase [PMID 15829606]. Substrate and tissue specificity of VLCFAs elongation is determined by the condensing enzyme, which catalyzes the rate-limiting reaction. Both saturated and unsaturated fatty acids are elongated via this pathway. While both NADPH and NADH were shown to be an effective reducing power for the two reduction steps, in many cases NADPH is the 'preferred' reductant (reviewed in [PMID 8190743] and [PMID 16564093]). For a pathway that specifies the intermediates involved, please see very long chain fatty acid biosynthesis II.
